Pathway figure: Feed-forward network of stem cell transcription factors
Paper: Wnt Pathway Regulation of Embryonic Stem Cell Self-Renewal. Bradley J. Merrill. Cold Spring Harb Perspect Biol. 2012 Sep;4(9):a007971. PMC3428775, F1
Automatic matches of the figure's words to Homo sapiens gene names (unchecked): NANOG, POU5F1, SOX2

Caption: Feed-forward network of stem cell transcription factors. Three transcription factors—Oct4, Sox2, and Nanog—bind to one another’s gene regulatory regions and control expression of one another’s gene products. Downstream targets (genes X, Y, Z) stimulate pluripotent cell self-renewal through the functions of X, Y, and Z gene products. (The figure is modeled after those by and .)
